# spermidine/putrescine transport system ATP-binding protein
KEGG ortholog K11072
Symbol: potA
EC: 7.6.2.11

Pathways:
  ABC transporters (map02010)

Functional classification:
  KEGG Orthology (KO) > Brite Hierarchies > Protein families: signaling and cellular processes > Transporters
  Enzymes > 7. Translocases > 7.6  Catalysing the translocation of other compounds > 7.6.2  Linked to the hydrolysis of a nucleoside triphosphate > 7.6.2.11  ABC-type polyamine transporter
  Transporters > ABC transporters, prokaryotic type > Mineral and organic ion transporters > Spermidine/putrescine transporter

Genes in model organisms:
  Escherichia coli K-12 MG1655: potA
  Pseudomonas aeruginosa PAO1: PA0206, PA0326, potA

Cross-references:
  COG: COG3842
  GO: 0015417
  TC: 3.A.1.11

References:
  Furuchi T et al. Characteristics of the gene for a spermidine and putrescine transport system that maps at 15 min on the Escherichia coli chromosome. J Biol Chem 266:20928-33 (1991) PMID:1939142
